Organism: Homo sapiens

Complexes listed under this subunit:
1. PAC1-PAC2 complex: PSMG1, [this subunit] [CORUM, Compleat, ComplexPortal, Havugimana2012, hu.MAP2; PMID 14755292, 16251969, 35451017]

Subunit: PSMG2